Graphical representation of effects in mammalian cells following binding of Shiga toxin (Stx) B subunits to cell surface receptors
Molecular Biology of Escherichia coli Shiga Toxins’ Effects on Mammalian Cells. Christian Menge. Toxins (Basel). 2020 May;12(5):345. PMC7290813, F8

Graphical representation of effects in mammalian cells following binding of Shiga toxin (Stx) B subunits to cell surface receptors. Binding to Gb3/CD77 cross-links several receptor molecules and thereby activates signaling cascades as well as internalization of the complex. In human B cells, binding of Stx to Gb3/CD77 in lipid rafts induces an enrichment of Src kinases and initiation of the apoptosis-inducing signaling cascade associated with the B cell receptor. Activation of this cascade synergizes with apoptosis induction resulting from the cytosolic effects of Stx holotoxins. Cross-linking of Gb3/CD77 also causes a massive influx of extracellular Ca++ ions followed by an increase of intracellular cAMP concentrations, activation of protein kinase A (PKA) and, e.g., acute von Willebrandt factor secretion from human endothelial cells. Stxs also likely impact on the sphingomyelinase-ceramide pathway. Sphingomyelinase (SMase) catalyzes sphingomyelin (SM) hydrolysis. Phosphorylcholine and intracellular ceramide activate cytosolic phospholipase A2 (cPLA2). Intracellular ceramide generates ceramide-enriched regions in the membrane, serves as second messenger (signaling) and activates inflammasomes. Different pathways are affected by ceramide like the Ras and PLA2signaling pathway. Stx binds to the Gb3/CD77 receptor, activates the first two enzymes of the Gb3synthesis pathway and induces their transcription. The de novo synthesis is complex and occurs at the trans-Golgi network and the ER. Intermediates (ceramides, lactosylceramide) induce reactive oxygen species (ROS) at the mitochondria, which are linked to the depolarization of mitochondrial membranes and the release of cytochrome C. Furthermore, ROS can activate SMases. IL-1β and receptors, which undergo crosstalk with Gb3/CD77-mediated signaling pathways, activate NF-κB. Vesicles containing lysosomal SMases fuse with early endosomes containing TNF receptor (TNF-R1). Subsequently, caspase-7 is activated by caspase-8, leading to activation of SMase and tBid cleavage []. The mechanism has not yet confirmed to be implicated in Stx-mediated effects but it is reasonable to assume a possible link between SMase function and crosstalk of TNF-α, Gb3/CD77 receptor, and apoptosis, which are proven to be associated with Stx. Gb3/CD77-bound B subunit can also be translocated into the cytosol, trigger caspase-1 and -3 activation and directly initiate apoptosis. Pathways depicted in this figure are interconnected at several levels (inflammasome formation and IL-1β secretion; caspase activation; tBid; ROS) with pathways presented in . Dotted lines indicate fundamental cellular biology mechanisms not yet specifically linked to Stxs; for details and further references see text.

Possible Homo sapiens genes, matched automatically to the figure's text: VWF, BCR, LYN, NLRP3, PROA, PAF1
